(Z)-4-(2-Hydroxy-5-sulfonatophenyl)-2-oxo-3-butenoate + 2 H2O <=> 5-Sulfosalicylate + Pyruvate
KEGG reaction R07685

[Equation]
(Z)-4-(2-Hydroxy-5-sulfonatophenyl)-2-oxo-3-butenoate + 2 H2O <=> 5-Sulfosalicylate + Pyruvate

[Compounds]
* H2O (C00001, H2O)
* Pyruvate (C00022, C3H4O3)
* (Z)-4-(2-Hydroxy-5-sulfonatophenyl)-2-oxo-3-butenoate (C16198, C10H8O7S)
* 5-Sulfosalicylate (C16199, C7H6O6S)

[Substrate-product pairs]
* (Z)-4-(2-Hydroxy-5-sulfonatophenyl)-2-oxo-3-butenoate / 5-Sulfosalicylate (RC00494)
* Pyruvate / (Z)-4-(2-Hydroxy-5-sulfonatophenyl)-2-oxo-3-butenoate (RC00936)

[Pathways]
* Naphthalene degradation (map00626)

[Comment]
* multi-step reaction (possibly similar to R05136+R02941)
* incomplete reaction (unidentified acceptor)
